EC 1.4.3.4: monoamine oxidase (BRENDA) (part 25 of 32)

Localisation (continued):
- mitochondrion; further papers [Luehr 2010, Shi 2010, Maccioni 2010, BRENDA reference 712076, Chimenti 2009a, Chimenti 2009b, Dreiseitel 2009, Arslan 2010, Basova 2011, Koc 2014, Basova 2013b, Sampaio 2016, Chaudhuri 2013]
- mitochondrion (external membrane); Homo sapiens [Qazi 2021]
- mitochondrion (intra- and intermitochondrial membrane); Bos taurus [Dugal 1977]
- mitochondrion (outer membrane); Homo sapiens [Edmondson 2004, Binda 2004a, Binda 2004b, Herraiz 2018]
- mitochondrion (outer membrane, the enzyme has a transmembrane helix at the C-terminal region); Rattus norvegicus [Ma 2004b]
- mitochondrion (outer mitochondrial membrane); Rattus norvegicus [Pisani 2013]
- outer mitochondrial membrane; Homo sapiens, Rattus norvegicus [Yang 2017]

Source tissue:
- no activity in connective tissue of heart and pancreas, endothelial cells of blood vessels, Brunner gland cells, interstitial cells of kidney, gamma cells of of Langerhans islets, alpha-cells of Langerhans islets; Homo sapiens [Ramonet 2003]
- predominance of monoamine oxidase A, mRNA for monoamine oxidase B is present but the protein itself is undetected with beta-phenylethylamine as substrate; Rattus norvegicus [Guimaraes 2003]
- 3T3-F442A cell; Mus musculus [Carpene 2006]
- adipocyte; Rattus norvegicus [Prevot 2007]
- adipocyte (SSAO inhibition is not sufficient to impair fat deposition. Combined MAO and SSAO inhibition limits adiposity in non-obese as well as in obese rats); Rattus norvegicus [Carpene 2008]
- adipocyte (in human subcutaneous adipose tissue, the adipocyte-enriched fraction exhibits seven-fold higher amine oxidase activity and contains 3- to 7-fold higher levels of mRNAs encoded by MAO-A and MAO-B genes than the stroma-vascular fraction. MAO-A gene accounts for the majority of the respective MAO and SSAO activities in human adipose tissue. Most of the SSAO and MAO found in adipose tissue originated from mature adipocytes); Homo sapiens [Bour 2007]
- adipocyte (most of the monoamine oxidase found in adipose tissue originates from mature adipocytes); Homo sapiens [Leonetti 2007]
- adipose (brown fat of hypothyroid and hyperthyroid rats. Hypothyroidism increases MAO activity. T3 increased content of uncoupling protein 1 decreases activity of MAO); Rattus norvegicus [Petrovic 2005]
- adipose tissue (in human subcutaneous adipose tissue, the adipocyte-enriched fraction exhibits seven-fold higher amine oxidase activity and contains 3- to 7-fold higher levels of mRNAs encoded by MAO-A and MAO-B genes than the stroma-vascular fraction. MAO-A gene accounts for the majority of the respective MAO and SSAO activities in human adipose tissue. Most of the SSAO and MAO found in adipose tissue originated from mature adipocytes); Homo sapiens [Bour 2007]
- adipose tissue (most of the monoamine oxidase found in adipose tissue originates from mature adipocytes); Homo sapiens [Leonetti 2007]
- adrenal cortex (of adrenal gland); Homo sapiens [Ramonet 2003]
- adrenal gland; Homo sapiens [Ramonet 2003]
- astrocyte (MAO-B elevation in mouse brain astrocytes results in Parkinsons pathology); Homo sapiens [Mallajosyula 2008]
- basal prostate epithelium cell (MAO-A prevents basal epithelial cells from differentiating into secretory cells. Inhibition of MAO-A is a key factor in promoting this process. Increased expression of MAO-A in highgrade prostate cancer may be an important contributor to its de-differentiated phenotype); Homo sapiens [Zhao 2008]
- BE(2)M17 cell; Homo sapiens [Chaudhuri 2013]
- blood (predominantly B form); Homo sapiens [Balsa 1989]
- blood platelet; Homo sapiens [Ucar 2002, Ucar 2005, Novaroli 2005, Palaska 2008, Muck-Seler 2008]
- blood platelet (MAO B is the only isoform in platelets and lymphocytes); Homo sapiens [Bortolato 2008]
- blood platelet (alcoholics show significantly low levels of platelet MAO B activity, when compared with control subjects); Homo sapiens [Pombo 2008]
- blood platelet (association in girls between low platelet MAO-B activity and symptoms of Oppositional Defiant Disorder); Homo sapiens [Malmberg 2008]
- blood platelet (both alcohol dependence and tobacco use might contribute to the lowering of platelet MAO-B activity, with the influence of smoking being much stronger. The decrease in MAO velocity is entirely due to inhibition by constituents of cigarette smoke, while alcohol use is responsible for the decrease in enzyme affinity); Homo sapiens [Cicin-Sain 2007]
- blood platelet (females with low platelet MAO-B activity show an increased risk of alcohol-related problem behaviour in an unfavourable environment); Homo sapiens [Nilsson 2008]
- blood platelet (girls homozygous for the serotonin transporter gene promoter polymorphism long allele and with high platelet monoamine oxidase activity, both considered indicators of a higher capacity serotonin system, exhibit higher scores of drive for thinness); Homo sapiens [Akkermann 2008]
- blood platelet (in boys, hemizygosity for the short MAO-A VNTR allele is associated with disruptive behavior); Homo sapiens [Malmberg 2008]
- blood platelet (in the alcohol-dependent subjects concomitant cigarette smokers, but not snuff users, have significantly lower platelet MAO-B activity as compared to non-tobacco users); Homo sapiens [Berggren 2007]
- blood platelet (no systematic correlations exists between MAO-B activity and any dimensions of suicidal behaviour or psychopathology); Homo sapiens [Lewitzka 2008]
- blood platelet (platelet MAO activity may be a marker of severity of obsessive-compulsive disorder. Low platelet monoamine oxidase activity may be associated with aggressive obsessions in patients with obsessive-compulsive disorder); Homo sapiens [Arrojo 2007]
- blood serum (no significant gender-related difference in SSAO activity); Bos taurus, Ovis aries, Capra hircus, Equus caballus, Camelus bactrianus [Al-Wabel 2008]
- blood vessel; Homo sapiens [Ramonet 2003]
- brain; Sus scrofa, Rattus norvegicus, Homo sapiens, Oryctolagus cuniculus, Macaca fuscata, Bos taurus, Mus musculus, Danio rerio, Poecilia reticulata [Tipton 1968, Tipton 1971, Tipton 1973, Pearce 1983, Roth 1980, Egashira 2003, Chimenti 2006a, Chimenti 2006b, Dar 2005, Chimenti 2005, Catto 2006, Ke 2008, Chimenti 2008, Carotti 2007, La Regina 2007, Jensen 2008, Speiser 2008, Ogunrombi 2007, Lee 2008b, Osman 2008, MacKenzie 2008b, Senatori 2009, Perez-Neri 2009, Petzer 2009, Luehr 2010]
- brain; further papers [Shi 2010, BRENDA reference 712076, Pisani 2009, Dreiseitel 2009, Pisani 2013, Sergutina 2016, Tzvetkov 2017, Sampaio 2016, Yang 2017]
- brain (MAO expression and activity are located in or adjacent to serotonergic nuclei and their targets especially in the ventral hypothalamus); Danio rerio [Sallinen 2009]
- brain (MAO-B activity is significantly greater in glioblastoma multiforms than in postmortem control brains or meningiomas. There are no significant differences in MAO-B activity between glioblastoma multiforms and low-grade astrocytomas or anaplastic astrocytomas); Homo sapiens [Gabilondo 2008]
- brain (MAO-B density seems to increase in suicide victims); Homo sapiens [Ballesteros 2008]
- brain (MAOA activity and gene expression is upregulated in different brain areas of Alzheimer's disease patients, including the pineal gland. Alzheimer's disease patients carrying long MAOA-VNTR genotype (consisting of 3.5- or 4-repeat alleles) show higher MAOA gene expression and activity than the short-genotyped Alzheimer's disease patients (i.e., 3-repeat allele). MAOA-VNTR affects the activity and gene expression of MAOA in the brain of Alzheimer's disease patients, and is involved in the changes of monoamine metabolism); Homo sapiens [Wu 2007]
- brain (age-related increase in MAO-B activity, whereas MAO-A activity remains constant); Homo sapiens [Petzer 2009]
- brain (brain MAO A correlates inversely with the multidimensional personality questionnaire trait measure of aggression (but not with other personality traits)); Homo sapiens [Alia-Klein 2008a]
- brain (dopaminergic cell clusters have low to moderate levels of MAO activity. The highest levels of MAO activity are detected in noradrenergic and serotonergic cell groups and the habenulointerpeduncular pathway, including its caudal projection to the medial ventral rhombencephalon); Danio rerio [Anichtchik 2006]
- brain (in the brain MAO-B predominates and is associated with both glia and neurons, distribution in putamen, caudate nucleus, thalamus, hippocampus, cerebellum, temporal cortex, occipital cortex, parietal cortex, frontal cortex, white matter, and pons); Papio sp. [Saba 2009]
- brain (long-term aluminium feeding results in activation of monoamine oxidase A up to 1.9fold); Rattus norvegicus [Huh 2005]
- brain (long-term aluminium feeding results in activation of monoamine oxidase B up to 3.8fold); Rattus norvegicus [Huh 2005]
- brain (no changes in baseline regional brain metabolism as a function of genotype indicating that, unchallenged, corticolimbic activity is not modulated by the MAO-A genotype); Homo sapiens [Alia-Klein 2008b]
- brain (normal brain aging is associated with significant increases in the activity of monoamine oxidase. Dehydroepiandrosterone treatment significantly decreases monoamine oxidase activity, lipid peroxidation and lipofuscin accumulation in brain regions of aging rats); Rattus norvegicus [Kumar 2008]
- brain (potential impact of a specific functional variant in MAO A gene on brain function subserving working memory. Genetic variation in MAO A is highly involved in both motor and cognitive inhibitory mechanisms by influencing the right ventro-lateral prefrontal cortex response); Homo sapiens [Cerasa 2008]
- brain (repeated nandrolone decanoate administration reduces activity of monoamine oxidase A); Rattus norvegicus [Birgner 2008]
- brain (repeated nandrolone decanoate administration reduces activity of monoamine oxidase B); Rattus norvegicus [Birgner 2008]
- brain (significant increase of cerebral MAO-B activity in scrapie-infected hamsters); Mesocricetus auratus [Adjou 2008]
- brain (theoretical and experimental support for the notion that cigarette smoke-induced inhibition of MAO in the fetal brain, particularly when it occurs in combination with polymorphisms in the MAOA gene that lead to lower enzyme concentration in the brain, may result in brain morphologic and functional changes that enhance the risk of irritability, poor self-control and aggression in the offspring); Homo sapiens [Baler 2008]
- cardiomyocyte; Homo sapiens [Ramonet 2003]
- cardiomyocyte cell line; Homo sapiens [Ramonet 2003]
- cerebral cortex (environmentally relevant concentrations of Hg may influence the activities of ChE and MAO in the cerebral cortex); Lontra canadensis [Basu 2007]
- collecting duct; Homo sapiens [Ramonet 2003]
- commercial preparation (MAO-A and MAO-B); Homo sapiens [Saidemberg 2009]
- commercial preparation (recombinant isozymes MAO A and MAO B, expressed in baculovirus-infected insect cells BTI-TN-5B1-4); Homo sapiens [Dreiseitel 2009]
- corpus striatum; Rattus norvegicus [Perez-Neri 2009]
- corpus striatum (unilateral injection of 6-hydroxydopamine produces no change in striatal MAO-A or MAO-B activity, but following the double lesion, MAO-B activity increases by 37.5% with no change in MAO-A activity); Rattus norvegicus [Finberg 2007]
- distal tubule; Homo sapiens [Ramonet 2003]
- duodenum; Homo sapiens [Ramonet 2003]
- embryo; Gallus gallus [Nicotra 2002]
- endothelial cell (of lymphatic vessel); Homo sapiens [Ramonet 2003]
- enterocyte; Homo sapiens [Ramonet 2003]
- femoral muscle; Oryctolagus cuniculus [Coatrieux 2007]
- fibroblast (MAO A is prevalent in fibroblasts and placental tissue); Homo sapiens [Bortolato 2008]
- fibroblast (of blood vessels); Homo sapiens [Ramonet 2003]
- forebrain; Mus musculus [Nakagawasai 2004]
- glial cell; Homo sapiens [BRENDA reference 712076]
- glioma cell (activity selectively increases in MAO-B activity in human gliomas when compared with meningiomas or non-tumoural tissue); Homo sapiens [Gabilondo 2008]
- granulocyte (predominantly B form); Homo sapiens [Balsa 1989]
- heart (predominance of monoamine oxidase A, mRNA for monoamine oxidase B is present but the protein itself is undetected with beta-phenylethylamine as substrate); Rattus norvegicus [Guimaraes 2003]
- heart increase in monoamine oxidase activity in both middle aged and aged rats, compared to young rats; Rattus norvegicus [Savitha 2007]
- hepatocyte; Homo sapiens [Ramonet 2003, Shen 2010]
- hepatocyte (embryonic); Gallus gallus [Nicotra 2002]
- hypothalamus (MAO expression and activity are located in or adjacent to serotonergic nuclei and their targets especially in the ventral hypothalamus); Danio rerio [Sallinen 2009]

References:
[Tipton 1968] Tipton, K.F. The prosthetic groups of pig brain mitochondrial monoamine oxidase (1968), Biochim. Biophys. Acta, 159, 451-459.
[Tipton 1971] Tipton, K.F.; Spires, I.P.C. The kinetics of phenethylhydrazine oxidation by monoamine oxidase (1971), Biochem. J., 125, 521-524.
[Tipton 1973] Tipton, M.F.; Houslay, M.D.; Garrett, N.J. Rapid screening assay for revertants derived from MSV-transformed cells (1973), Nature, 246, 213-214.
[Pearce 1983] Pearce, L.B.; Roth, J.A. Human brain monoamine oxidase: solubilization and kinetics of inhibition by octylglucoside (1983), Arch. Biochem. Biophys., 224, 464-472.
[Balsa 1989] Balsa, M.D.; Gomez, N.; Unzeta, M. Characterization of monoamine oxidase activity present in human granulocytes and lymphocytes (1989), Biochim. Biophys. Acta, 992, 140-144.
[Dugal 1977] Dugal, B.S. Localization, purification and substrate specificity of monoamine oxidase (1977), Biochim. Biophys. Acta, 480, 56-69.
[Roth 1980] Roth, J.A.; Eddy, B.J. Kinetic properties of membrane-bound and Triton X-100-solubilized human brain monoamine oxidase (1980), Arch. Biochem. Biophys., 205, 260-266.
[Nicotra 2002] Nicotra, A.; Falasca, L.; Senatori, O.; Devirgiliis, L.C. Monoamine oxidase A and B activities in embryonic chick hepatocytes: differential regulation by retinoic acid (2002), Cell Biochem. Funct., 20, 87-94.
[Edmondson 2004] Edmondson, D.E.; Mattevi, A.; Binda, C.; Li, M.; Hubalek, F. Structure and mechanism of monoamine oxidase (2004), Curr. Med. Chem., 11, 1983-1993.
[Ucar 2002] Ucar, G. Substrate specificities of monoamine oxidase isoforms (2002), FABAD J. Pharm. Sci., 27, 149-156.
[Binda 2004a] Binda, C.; Hubalek, F.; Li, M.; Edmondson, D.E.; Mattevi, A. Crystal structure of human monoamine oxidase B, a drug target enzyme monotopically inserted into the mitochondrial outer membrane (2004), FEBS Lett., 564, 225-228.
[Ramonet 2003] Ramonet, D.; Rodriguez, M.; Saura, J.; Lizcano, J.M.; Romera, M.; Unzeta, M.; Finch, C.; Billett, E.; Mahy, N. Localization of monoamine oxidase A and B and semicarbazide-sensitive amine oxidase in human peripheral tissues (2003), Inflammopharmacology, 11, 111-117.
[Binda 2004b] Binda, C.; Hubalek, F.; Li, M.; Herzig, Y.; Sterling, J.; Edmondson, D.E.; Mattevi, A. Crystal structures of monoamine oxidase B in complex with four inhibitors of the N-propargylaminoindan class (2004), J. Med. Chem., 47, 1767-1774.
[Ma 2004b] Ma, J.; Yoshimura, M.; Yamashita, E.; Nakagawa, A.; Ito, A.; Tsukihara, T. Structure of rat monoamine oxidase A and its specific recognitions for substrates and inhibitors (2004), J. Mol. Biol., 338, 103-114.
[Egashira 2003] Egashira, T.; Takayama, F.; Sakai, K. Inhibition by Zn2+ of A-form monoamine oxidase in monkey brain mitochondria (2003), J. Pharm. Sci., 91, 239-245.
[Guimaraes 2003] Guimaraes, J.T.; Vindis, C.; Soares-da-Silva, P.; Parini, A. Differential substrate specificity of monoamine oxidase in the rat heart and renal cortex (2003), Life Sci., 73, 955-967.
[Nakagawasai 2004] Nakagawasai, O.; Arai, Y.; Satoh, S.e.; Satoh, N.; Neda, M.; Hozumi, M.; Oka, R.; Hiraga, H.; Tadano, T. Monoamine oxidase and head-twitch response in mice. Mechanisms of alpha-methylated substrate derivatives (2004), Neurotoxicology, 25, 223-232.
[Ucar 2005] Ucar, G.; Tas, C.; Tuemer, A. Monoamine oxidase inhibitory activities of the scorpion Mesobuthus gibbosus (Buthidae) venom peptides (2005), Toxicon, 45, 43-52.
[Petrovic 2005] Petrovic, N.; Cvijic, G.; Djordjevic, J.; Davidovic, V. The activities of antioxidant enzymes and monoamine oxidase and uncoupling protein 1 content in brown fat of hypo- and hyperthyroid rats (2005), Ann. N. Y. Acad. Sci., 1040, 431-435.
[Novaroli 2005] Novaroli, L.; Reist, M.; Favre, E.; Carotti, A.; Catto, M.; Carrupt, P.A. Human recombinant monoamine oxidase B as reliable and efficient enzyme source for inhibitor screening (2005), Bioorg. Med. Chem., 13, 6212-6217.
[Chimenti 2006a] Chimenti, F.; Secci, D.; Bolasco, A.; Chimenti, P.; Granese, A.; Carradori, S.; Befani, O.; Turini, P.; Alcaro, S.; Ortuso, F. Synthesis, molecular modeling studies, and selective inhibitory activity against monoamine oxidase of N,N-bis[2-oxo-2H-benzopyran]-3-carboxamides (2006), Bioorg. Med. Chem. Lett., 16, 4135-4140.
[Chimenti 2006b] Chimenti, F.; Bolasco, A.; Manna, F.; Secci, D.; Chimenti, P.; Granese, A.; Befani, O.; Turini, P.; Cirilli, R.; La Torre, F.; Alcaro, S.; Ortuso, F.; Langer, T. Synthesis, biological evaluation and 3D-QSAR of 1,3,5-trisubstituted-4,5-dihydro-(1H)-pyrazole derivatives as potent and highly selective monoamine oxidase A inhibitors (2006), Curr. Med. Chem., 13, 1411-1428.
[Anichtchik 2006] Anichtchik, O.; Sallinen, V.; Peitsaro, N.; Panula, P. Distinct structure and activity of monoamine oxidase in the brain of zebrafish (Danio rerio) (2006), J. Comp. Neurol., 498, 593-610.
[Dar 2005] Dar, A.; Khan, K.M.; Ateeq, H.S.; Khan, S.; Rahat, S.; Perveen, S.; Supuran, C.T. Inhibition of monoamine oxidase-A activity in rat brain by synthetic hydrazines: structure-activity relationship (SAR) (2005), J. Enzyme Inhib. Med. Chem., 20, 269-274.
[Huh 2005] Huh, J.W.; Choi, M.M.; Lee, J.H.; Yang, S.J.; Kim, M.J.; Choi, J.; Lee, K.H.; Lee, J.E.; Cho, S.W. Activation of monoamine oxidase isotypes by prolonged intake of aluminum in rat brain (2005), J. Inorg. Biochem., 99, 2088-2091.
[Chimenti 2005] Chimenti, F.; Maccioni, E.; Secci, D.; Bolasco, A.; Chimenti, P.; Granese, A.; Befani, O.; Turini, P.; Alcaro, S.; Ortuso, F.; Cirilli, R.; La Torre, F.; Cardia, M.C.; Distinto, S. Synthesis, molecular modeling studies, and selective inhibitory activity against monoamine oxidase of 1-thiocarbamoyl-3,5-diaryl-4,5-dihydro-(1H)-pyrazole derivatives (2005), J. Med. Chem., 48, 7113-7122.
[Catto 2006] Catto, M.; Nicolotti, O.; Leonetti, F.; Carotti, A.; Favia, A.D.; Soto-Otero, R.; Mendez-Alvarez, E.; Carotti, A. Structural insights into monoamine oxidase inhibitory potency and selectivity of 7-substituted coumarins from ligand- and target-based approaches (2006), J. Med. Chem., 49, 4912-4925.
[Carpene 2006] Carpene, C.; Daviaud, D.; Boucher, J.; Bour, S.; Visentin, V.; Gres, S.; Duffaut, C.; Fontana, E.; Testar, X.; Saulnier-Blache, J.S.; Valet, P. Short- and long-term insulin-like effects of monoamine oxidases and semicarbazide-sensitive amine oxidase substrates in cultured adipocytes (2006), Metab. Clin. Exp., 55, 1397-1405.
[Lewitzka 2008] Lewitzka, U.; Mueller-Oerlinghausen, B.; Felber, W.; Brunner, J.; Hawellek, B.; Rujescu, D.; Ising, M.; Lauterbach, E.; Broocks, A.; Bondy, B.; Rao, M.L.; Frahnert, C.; Heuser, I.; Hohagen, F.; Maier, W.; Bronisch, T. Is MAO-B activity in platelets associated with the occurrence of suicidality and behavioural personality traits in depressed patients? (2008), Acta Psychiatr. Scand., 117, 41-49.
[Bortolato 2008] Bortolato, M.; Chen, K.; Shih, J.C. Monoamine oxidase inactivation: From pathophysiology to therapeutics (2008), Adv. Drug Deliv. Rev., 60, 1527-1533.
[Berggren 2007] Berggren, U.; Eriksson, M.; Fahlke, C.; Blennow, K.; Balldin, J. Different effects of smoking or use of smokeless tobacco on platelet MAO-B activity in type 1 alcohol-dependent subjects (2007), Alcohol Alcohol., 42, 267-271.
[Pombo 2008] Pombo, S.; Levy, P.; Bicho, M.; Ismail, F.; Cardoso, J.M. Neuropsychological function and platelet monoamine oxidase activity levels in type I alcoholic patients (2008), Alcohol Alcohol., 43, 423-430.
[Palaska 2008] Palaska, E.; Aydin, F.; Ucar, G.; Erol, D. Synthesis and monoamine oxidase inhibitory activities of 1-thiocarbamoyl-3,5-diphenyl-4,5-dihydro-1H-pyrazole derivatives (2008), Arch. Pharm., 341, 209-215.
[Bour 2007] Bour, S.; Daviaud, D.; Gres, S.; Lefort, C.; Prevot, D.; Zorzano, A.; Wabitsch, M.; Saulnier-Blache, J.S.; Valet, P.; Carpene, C. Adipogenesis-related increase of semicarbazide-sensitive amine oxidase and monoamine oxidase in human adipocytes (2007), Biochimie, 89, 916-925.
[Kumar 2008] Kumar, P.; Taha, A.; Sharma, D.; Kale, R.K.; Baquer, N.Z. Effect of dehydroepiandrosterone (DHEA) on monoamine oxidase activity, lipid peroxidation and lipofuscin accumulation in aging rat brain regions (2008), Biogerontology, 9, 235-246.
[Ke 2008] Ke, S.; Li, Z.; Qian, X. 1,3,4-Oxadiazole-3(2H)-carboxamide derivatives as potential novel class of monoamine oxidase (MAO) inhibitors: synthesis, evaluation, and role of urea moiety (2008), Bioorg. Med. Chem., 16, 7565-7572.
[Malmberg 2008] Malmberg, K.; Wargelius, H.L.; Lichtenstein, P.; Oreland, L.; Larsson, J.O. ADHD and disruptive behavior scores - associations with MAO-A and 5-HTT genes and with platelet MAO-B activity in adolescents (2008), BMC Psychiatry, 8, 28.
[Wu 2007] Wu, Y.H.; Fischer, D.F.; Swaab, D.F. A promoter polymorphism in the monoamine oxidase A gene is associated with the pineal MAOA activity in Alzheimers disease patients (2007), Brain Res., 1167, 13-19.
[Cerasa 2008] Cerasa, A.; Gioia, M.C.; Fera, F.; Passamonti, L.; Liguori, M.; Lanza, P.; Muglia, M.; Magariello, A.; Quattrone, A. Ventro-lateral prefrontal activity during working memory is modulated by MAO A genetic variation (2008), Brain Res., 1201, 114-121.
[Birgner 2008] Birgner, C.; Kindlundh-Hoegberg, A.M.; Oreland, L.; Alsioe, J.; Lindblom, J.; Schioeth, H.B.; Bergstroem, L. Reduced activity of monoamine oxidase in the rat brain following repeated nandrolone decanoate administration (2008), Brain Res., 1219, 103-110.
[Zhao 2008] Zhao, H.; Nolley, R.; Chen, Z.; Reese, S.W.; Peehl, D.M. Inhibition of monoamine oxidase A promotes secretory differentiation in basal prostatic epithelial cells (2008), Differentiation, 76, 820-830.
[Nilsson 2008] Nilsson, K.W.; Wargelius, H.L.; Sjoeberg, R.L.; Leppert, J.; Oreland, L. The MAO-A gene, platelet MAO-B activity and psychosocial environment in adolescent female alcohol-related problem behaviour (2008), Drug Alcohol Depend., 93, 51-62.
[Chimenti 2008] Chimenti, F.; Fioravanti, R.; Bolasco, A.; Manna, F.; Chimenti, P.; Secci, D.; Rossi, F.; Turini, P.; Ortuso, F.; Alcaro, S.; Cardia, M.C. Synthesis, molecular modeling studies and selective inhibitory activity against MAO of N1-propanoyl-3,5-diphenyl-4,5-dihydro-(1H)-pyrazole derivatives (2008), Eur. J. Med. Chem., 43, 2262-2267.
[Savitha 2007] Savitha, S.; Naveen, B.; Panneerselvam, C. Carnitine and lipoate ameliorates lipofuscin accumulation and monoamine oxidase activity in aged rat heart (2007), Eur. J. Pharmacol., 574, 61-65.
[Ballesteros 2008] Ballesteros, J.; Maeztu, A.I.; Callado, L.F.; Meana, J.J.; Gutierrez, M. Specific binding of [3H]Ro 19-6327 (lazabemide) to monoamine oxidase B is increased in frontal cortex of suicide victims after controlling for age at death (2008), Eur. Neuropsychopharmacol., 18, 55-61.
[Arrojo 2007] Arrojo, M.; Baca-Garcia, E.; Perez-Rodriguez, M.M.; Dolengevich-Segal, H.; Navio-Acosta, M.; Rodriguez-Salgado, B.; Saiz-Ruiz, J. Platelet monoamine oxidase activity in obsessive-compulsive disorder (2007), Eur. Psychiatry, 22, 525-529.
[Coatrieux 2007] Coatrieux, C.; Sanson, M.; Negre-Salvayre, A.; Parini, A.; Hannun, Y.; Itohara, S.; Salvayre, R.; Auge, N. MAO-A-induced mitogenic signaling is mediated by reactive oxygen species, MMP-2, and the sphingolipid pathway (2007), Free Radic. Biol. Med., 43, 80-89.
[Basu 2007] Basu, N.; Scheuhammer, A.M.; Evans, R.D.; OBrien, M.; Chan, H.M. Cholinesterase and monoamine oxidase activity in relation to mercury levels in the cerebral cortex of wild river otters (2007), Hum. Exp. Toxicol., 26, 213-220.
[Akkermann 2008] Akkermann, K.; Paaver, M.; Nordquist, N.; Oreland, L.; Harro, J. Association of 5-HTT gene polymorphism, platelet MAO activity, and drive for thinness in a population-based sample of adolescent girls (2008), Int. J. Eat. Disord., 41, 399-404.
[Leonetti 2007] Leonetti, F.; Capaldi, C.; Pisani, L.; Nicolotti, O.; Muncipinto, G.; Stefanachi, A.; Cellamare, S.; Caccia, C.; Carotti, A. Solid-phase synthesis and insights into structure-activity relationships of safinamide analogues as potent and selective inhibitors of type B monoamine oxidase (2007), J. Med. Chem., 50, 4909-4916.
[Carotti 2007] Carotti, A.; Catto, M.; Leonetti, F.; Campagna, F.; Soto-Otero, R.; Mendez-Alvarez, E.; Thull, U.; Testa, B.; Altomare, C. Synthesis and monoamine oxidase inhibitory activity of new pyridazine-, pyrimidine- and 1,2,4-triazine-containing tricyclic derivatives (2007), J. Med. Chem., 50, 5364-5371.
[La Regina 2007] La Regina, G.; Silvestri, R.; Artico, M.; Lavecchia, A.; Novellino, E.; Befani, O.; Turini, P.; Agostinelli, E. New pyrrole inhibitors of monoamine oxidase: synthesis, biological evaluation, and structural determinants of MAO-A and MAO-B selectivity (2007), J. Med. Chem., 50, 922-931.
[Jensen 2008] Jensen, S.B.; Di Santo, R.; Olsen, A.K.; Pedersen, K.; Costi, R.; Cirilli, R.; Cumming, P. Synthesis and cerebral uptake of 1-(1-[(11)C]methyl-1H-pyrrol-2-yl)-2-phenyl-2-(1-pyrrolidinyl)ethanone, a novel tracer for positron emission tomography studies of monoamine oxidase type A (2008), J. Med. Chem., 51, 1617-1622.
[Finberg 2007] Finberg, J.P.; Sader-Mazbar, O. Modification of L-DOPA pharmacological activity by MAO inhibitors (2007), J. Neural Transm., 114, 801-805.
[Speiser 2008] Speiser, Z.; Fine, T.; Litinetsky, L.; Eliash, S.; Blaugrund, E.; Cohen, S. Differential behavioral syndrome evoked in the rats after multiple doses of SSRI fluoxetine with selective MAO inhibitors rasagiline or selegiline (2008), J. Neural Transm., 115, 107-116.
[Alia-Klein 2008a] Alia-Klein, N.; Goldstein, R.Z.; Kriplani, A.; Logan, J.; Tomasi, D.; Williams, B.; Telang, F.; Shumay, E.; Biegon, A.; Craig, I.W.; Henn, F.; Wang, G.J.; Volkow, N.D.; Fowler, J.S. Brain monoamine oxidase A activity predicts trait aggression (2008), J. Neurosci., 28, 5099-5104.
[Baler 2008] Baler, R.D.; Volkow, N.D.; Fowler, J.S.; Benveniste, H. Is fetal brain monoamine oxidase inhibition the missing link between maternal smoking and conduct disorders? (2008), J. Psychiatry Neurosci., 33, 187-195.
[Ogunrombi 2007] Ogunrombi, M.O.; Malan, S.F.; TerreBlanche, G.; Castagnoli, K.; Castagnoli, N.; Bergh, J.J.; Petzer, J.P. Neurotoxicity studies with the monoamine oxidase B substrate 1-methyl-3-phenyl-3-pyrroline (2007), Life Sci., 81, 458-467.
[Gabilondo 2008] Gabilondo, A.M.; Hostalot, C.; Garibi, J.M.; Meana, J.J.; Callado, L.F. Monoamine oxidase B activity is increased in human gliomas (2008), Neurochem. Int., 52, 230-234.
[Cicin-Sain 2007] Cicin-Sain, L.; Matosic, A.; Mokrovic, G.; Balija, M.; Marusic, S.; Jernej, B. Platelet monoamine oxidase kinetics, alcoholism subtypes and cigarette smoking (2007), Neuropsychobiology, 56, 138-145.
[Prevot 2007] Prevot, D.; Soltesz, Z.; Abello, V.; Wanecq, E.; Valet, P.; Unzeta, M.; Carpene, C. Prolonged treatment with aminoguanidine strongly inhibits adipocyte semicarbazide-sensitive amine oxidase and slightly reduces fat deposition in obese Zucker rats (2007), Pharmacol. Res., 56, 70-79.
[Carpene 2008] Carpene, C.; Abello, V.; Iffiu-Soltesz, Z.; Mercier, N.; Feve, B.; Valet, P. Limitation of adipose tissue enlargement in rats chronically treated with semicarbazide-sensitive amine oxidase and monoamine oxidase inhibitors (2008), Pharmacol. Res., 57, 426-434.
[Mallajosyula 2008] Mallajosyula, J.K.; Kaur, D.; Chinta, S.J.; Rajagopalan, S.; Rane, A.; Nicholls, D.G.; Di Monte, D.A.; Macarthur, H.; Andersen, J.K. MAO-B elevation in mouse brain astrocytes results in Parkinsons pathology (2008), PLoS ONE, 3, e1616.
[Al-Wabel 2008] Al-Wabel, N.A. Comparative activities of semicarbazide-sensitive amine oxidase (SSAO) in five domestic species (2008), Pol. J. Vet. Sci., 11, 63-66.
[Muck-Seler 2008] Muck-Seler, D.; Sagud, M.; Mustapic, M.; Nedic, G.; Babic, A.; Mihaljevic Peles, A.; Jakovljevic, M.; Pivac, N. The effect of lamotrigine on platelet monoamine oxidase type B activity in patients with bipolar depression (2008), Prog. Neuropsychopharmacol. Biol. Psychiatry, 32, 1195-1198.
[Alia-Klein 2008b] Alia-Klein, N.; Kriplani, A.; Pradhan, K.; Ma, J.Y.; Logan, J.; Williams, B.; Craig, I.W.; Telang, F.; Tomasi, D.; Goldstein, R.Z.; Wang, G.J.; Volkow, N.D.; Fowler, J.S. The MAO-A genotype does not modulate resting brain metabolism in adults (2008), Psychiatry Res., 164, 73-76.
[Lee 2008b] Lee, S.A.; Hwang, J.S.; Han, X.H.; Lee, C.; Lee, M.H.; Choe, S.G.; Hong, S.S.; Lee, D.; Lee, M.K.; Hwang, B.Y. Methylpiperate derivatives from Piper longum and their inhibition of monoamine oxidase (2008), Arch. Pharm. Res., 31, 679-683.
[Osman 2008] Osman, M.Y.; Osman, H.M. Inhibitory effect of acetylcholine on monoamine oxidase A and B activity in different parts of rat brain (2008), Arzneimittelforschung, 58, 493-496.
[MacKenzie 2008b] MacKenzie, E.M.; Fassihi, A.; Davood, A.; Chen, Q.H.; Rauw, G.; Rauw, G.; Knaus, E.E.; Baker, G.B. N-Propynyl analogs of beta-phenylethylidenehydrazines: synthesis and evaluation of effects on glycine, GABA, and monoamine oxidase (2008), Bioorg. Med. Chem., 16, 8254-8263.
[Senatori 2009] Senatori, O.; Setini, A.; Scirocco, A.; Nicotra, A. Effect of short-time exposures to nickel and lead on brain monoamine oxidase from Danio rerio and Poecilia reticulata (2009), Environ. Toxicol., 24, 309-313.
[Sallinen 2009] Sallinen, V.; Sundvik, M.; Reenilae, I.; Peitsaro, N.; Khrustalyov, D.; Anichtchik, O.; Toleikyte, G.; Kaslin, J.; Panula, P. Hyperserotonergic phenotype after monoamine oxidase inhibition in larval zebrafish (2009), J. Neurochem., 109, 403-415.
[Perez-Neri 2009] Perez-Neri, I.; Montes, S.; Rios, C. Inhibitory effect of dehydroepiandrosterone on brain monoamine oxidase activity: in vivo and in vitro studies (2009), Life Sci., 85, 652-656.
[Adjou 2008] Adjou, K.T.; Dilda, P.; Aumond, P.; Gueddari, S.; Deslys, J.P.; Dormont, D.; Seman, M. Increase of monoamine oxidase-B activity in the brain of scrapie-infected hamsters (2008), Neurochem. Int., 52, 1416-1421.
[Petzer 2009] Petzer, J.P.; Castagnoli, N.; Schwarzschild, M.A.; Chen, J.F.; Van der Schyf, C.J. Dual-target-directed drugs that block monoamine oxidase B and adenosine A(2A) receptors for Parkinsons disease (2009), Neurotherapeutics, 6, 141-151.
[Saba 2009] Saba, W.; Valette, H.; Peyronneau, M.A.; Bramoulle, Y.; Coulon, C.; Curet, O.; George, P.; Dolle, F.; Bottlaender, M. [(11)C]SL25.1188, a new reversible radioligand to study the monoamine oxidase type B with PET: preclinical characterisation in nonhuman primate (2009), Synapse, 64, 61-69.
[Saidemberg 2009] Saidemberg, D.M.; Ferreira, M.A.; Takahashi, T.N.; Gomes, P.C.; Cesar-Tognoli, L.M.; da Silva-Filho, L.C.; Tormena, C.F.; da Silva, G.V.; Palma, M.S. Monoamine oxidase inhibitory activities of indolylalkaloid toxins from the venom of the colonial spider Parawixia bistriata: functional characterization of PwTX-I (2009), Toxicon, 54, 717-724.
[Shen 2010] Shen, H.W.; Wu, C.; Jiang, X.L.; Yu, A.M. Effects of monoamine oxidase inhibitor and cytochrome P450 2D6 status on 5-methoxy-N,N-dimethyltryptamine metabolism and pharmacokinetics (2010), Biochem. Pharmacol., 80, 122-128.
[Luehr 2010] Luehr, S.; Vilches-Herrera, M.; Fierro, A.; Ramsay, R.R.; Edmondson, D.E.; Reyes-Parada, M.; Cassels, B.K.; Iturriaga-Vasquez, P. 2-Arylthiomorpholine derivatives as potent and selective monoamine oxidase B inhibitors (2010), Bioorg. Med. Chem., 18, 1388-1395.
[Shi 2010] Shi, L.; Yang, Y.; Li, Z.L.; Zhu, Z.W.; Liu, C.H.; Zhu, H.L. Design of novel nicotinamides as potent and selective monoamine oxidase a inhibitors (2010), Bioorg. Med. Chem., 18, 1659-1664.
[Maccioni 2010] Maccioni, E.; Alcaro, S.; Orallo, F.; Cardia, M.C.; Distinto, S.; Costa, G.; Yanez, M.; Sanna, M.L.; Vigo, S.; Meleddu, R.; Secci, D. Synthesis of new 3-aryl-4,5-dihydropyrazole-1-carbothioamide derivatives. An investigation on their ability to inhibit monoamine oxidase (2010), Eur. J. Med. Chem., 45, 4490-4498.
[BRENDA reference 712076] BRENDA reference 712076 
[Chimenti 2009a] Chimenti, F.; Secci, D.; Bolasco, A.; Chimenti, P.; Bizzarri, B.; Granese, A.; Carradori, S.; Yanez, M.; Orallo, F.; Ortuso, F.; Alcaro, S. Synthesis, molecular modeling, and selective inhibitory activity against human monoamine oxidases of 3-carboxamido-7-substituted coumarins (2009), J. Med. Chem., 52, 1935-1942.
[Chimenti 2009b] Chimenti, F.; Fioravanti, R.; Bolasco, A.; Chimenti, P.; Secci, D.; Rossi, F.; Yanez, M.; Orallo, F.; Ortuso, F.; Alcaro, S. Chalcones: a valid scaffold for monoamine oxidases inhibitors (2009), J. Med. Chem., 52, 2818-2824.
[Pisani 2009] Pisani, L.; Muncipinto, G.; Miscioscia, T.F.; Nicolotti, O.; Leonetti, F.; Catto, M.; Caccia, C.; Salvati, P.; Soto-Otero, R.; Mendez-Alvarez, E.; Passeleu, C.; Carotti, A. Discovery of a novel class of potent coumarin monoamine oxidase B inhibitors: development and biopharmacological profiling of 7-[(3-chlorobenzyl)oxy]-4-[(methylamino)methyl]-2H-chromen-2-one methanesulfonate (NW-1772) as a highly potent, selective, revers (2009), J. Med. Chem., 52, 6685-6706.
[Dreiseitel 2009] Dreiseitel, A.; Korte, G.; Schreier, P.; Oehme, A.; Locher, S.; Domani, M.; Hajak, G.; Sand, P.G. Berry anthocyanins and their aglycons inhibit monoamine oxidases A and B (2009), Pharmacol. Res., 59, 306-311.
[Arslan 2010] Arslan, B.K.; Edmondson, D.E. Expression of zebrafish (Danio rerio) monoamine oxidase (MAO) in Pichia pastoris: purification and comparison with human MAO A and MAO B (2010), Protein Expr. Purif., 70, 290-297.
[Basova 2011] Basova, I.; Yagodina, O. Catalytic characteristics of monoamine oxidase of whitefish Coregonus lavaretus ludoga (2011), J. Evol. Biochem. Physiol., 47, 321-327.
[Pisani 2013] Pisani, L.; Barletta, M.; Soto-Otero, R.; Nicolotti, O.; Mendez-Alvarez, E.; Catto, M.; Introcaso, A.; Stefanachi, A.; Cellamare, S.; Altomare, C.; Carotti, A. Discovery, biological evaluation, and structure-activity and -selectivity relationships of 6'-substituted (E)-2-(benzofuran-3(2H)-ylidene)-N-methylacetamides, a novel class of potent and selective monoamine oxidase inhibitors (2013), J. Med. Chem., 56, 2651-2664.
[Sergutina 2016] Sergutina, A.V.; Rakhmanova, V.I. Differences in monoamine oxidase activity in the brain of Wistar and August rats with high and low locomotor activity a cytochemical study (2016), Bull. Exp. Biol. Med., 161, 211-214 .
[Koc 2014] Koc, G.?.; Tan, O.U.; Ucar, G.; Yildirim, E.; Erol, K.; Palaska, E. Synthesis and monoamine oxidase inhibitory activities of some 3-(4-fluorophenyl)-5-aryl-n-substituted-4,5-dihydro-(1H)-pyrazole-1-carbothioamide derivatives (2014), Drug Res., 64, 591-598 .
[Tzvetkov 2017] Tzvetkov, N.T.; Stammler, H.G.; Neumann, B.; Hristova, S.; Antonov, L.; Gastreich, M. Crystal structures, binding interactions, and ADME evaluation of brain penetrant N-substituted indazole-5-carboxamides as subnanomolar, selective monoamine oxidase B and dual MAO-A/B inhibitors (2017), Eur. J. Med. Chem., 127, 470-492 .
[Basova 2013b] Basova, I.; Yagodina, O. Enzymologic characteristics of monoamine oxidase from liver of the skipjack tuna Katsuwonus pelamis (2013), J. Evol. Biochem. Physiol., 49, 562-569 .
[Sampaio 2016] Sampaio, T.B.; Da Rocha, J.T.; Prigol, M.; Saraiva, R.A.; Nogara, P.F.; Stein, A.L.; da Rocha, J.B.; Zeni, G.; Nogueira, C.W. 4-Organoseleno-isoquinolines selectively and reversibly inhibit the cerebral monoamine oxidase B activity (2016), J. Mol. Neurosci., 59, 135-145 .
[Chaudhuri 2013] Chaudhuri, A.D.; Yelamanchili, S.V.; Fox, H.S. MicroRNA-142 reduces monoamine oxidase A expression and activity in neuronal cells by downregulating SIRT1 (2013), PLoS ONE, 8, e79579 .
[Qazi 2021] Qazi, S.; Naz, A.; Hameed, A.; Osra, F.; Jalil, S.; Iqbal, J.; Shah, S.; Mirza, A. Semicarbazones, thiosemicarbazone, thiazole and oxazole analogues as monoamine oxidase inhibitors Synthesis, characterization, biological evaluation, molecular docking, and kinetic studies (2021), Bioorg. Chem., 115, 116165 .
[Herraiz 2018] Herraiz, T.; Flores, A.; Fernandez, L. Analysis of monoamine oxidase (MAO) enzymatic activity by high-performance liquid chromatography-diode array detection combined with an assay of oxidation with a peroxidase and its application to MAO inhibitors from foods and plants (2018), J. Chromatogr. B Analyt. Technol. Biomed. Life Sci., 1073, 136-144 .
[Yang 2017] Yang, D.; Wang, R.; Zhu, J.; Cao, Q.; Qin, J.; Zhu, H.; Qian, S. Synthesis, crystal structures, molecular docking, vitro monoamine oxidase-B inhibitory activity of transition metal complexes with 2-{4-[bis (4-fluorophenyl)methyl]piperazin-1-yl} acetic acid (2017), J. Mol. Struct., 1128, 493-498 .